Equation: (3S)-3-hydroxy-D-aspartate = iminosuccinate + H2O
Left side:
- (3S)-3-hydroxy-D-aspartate [(3S)-3-hydroxy-D-aspartate(1−)]: CHEBI:60894; formula C4H6NO5, charge -1; SMILES [NH3+][C@@H](C(=O)[O-])[C@H](O)C(=O)[O-]
Right side:
- iminosuccinate [iminoaspartate(1−)]: CHEBI:77875; formula C4H4NO4, charge -1; SMILES [NH2+]=C(CC(=O)[O-])C(=O)[O-]
- H2O [water]: CHEBI:15377; formula H2O, charge 0; SMILES O
Reaction SMILES (left to right): [NH3+][C@@H](C(=O)[O-])[C@H](O)C(=O)[O-]>>[NH2+]=C(CC(=O)[O-])C(=O)[O-].[H]O[H]
Status: approved, chemically balanced.

Enzymes curated in Swiss-Prot (1 proteins, 1 organisms):
- Paracoccus denitrificans (strain Pd 1222): bhcB (A1B8Z2; physiological direction left-to-right; experimental; PMID:31723261)

Literature: PMID:31723261

Enzyme classification: EC 4.2.1.184, (3S)-3-hydroxy-D-aspartate dehydratase
Cross-references: MetaCyc RXN-25205; KEGG R13464
Rhea entry RHEA:62112.
